MNXR185638: reaction in the MetaNetX namespace

Reaction: (R)-lipoate (MNXM1371179) + BCCP-monomers (MNXM16230) = Lipoyl-Protein-N6-lipoyllysine (MNXM527980) + H2O (WATER)
Mass and charge balanced.
Compounds:
- (R)-lipoate (MNXM1371179; chebi:83088), C8H13O2S2, charge -1, SMILES O=C([O-])CCCC[C@@H]1CCSS1
- BCCP-monomers (MNXM16230; seedM:cpd22422), C6H14N2O*2, charge 2, SMILES [*][NH2+][C@@H](CCCC[NH3+])C([*])=O
- Lipoyl-Protein-N6-lipoyllysine (MNXM527980; seedM:cpd27418), C14H25N2O2S2*2, charge 1, SMILES [*][NH2+][C@@H](CCCCNC(=O)CCCC[C@H]1CCSS1)C([*])=O
- H2O (WATER; mnx:WATER), H2O, charge 0, SMILES [H]O[H]

The same reaction in each source database:
- ModelSEED rxn44280: H2O + Lipoyl-Protein-N6-lipoyllysine = (R)-Lipoic acid + BCCP-monomers
